Pathway figure: Dialysis as a Novel Adjuvant Treatment for Malignant Cancers
Paper: Dialysis as a Novel Adjuvant Treatment for Malignant Cancers. Sture Hobro, et al. Cancers (Basel). 2022 Oct;14(20):5054. PMC9600214, F7

Caption: When ketone levels increase in the blood, the gluconeogenesis in the liver is reduced [,]. Ketolysis can occur in almost all healthy cells [,]. Ketones enter Krebs cycle through acetyl-CoA requiring oxaloacetate to enter [,]. Comparably, ketolysis is a short and straight pathway, and do not contribute to the production of anti-oxidative power or metabolites in cancer cells as glycolysis or glutaminolysis do (compare ).
